Caption: Ceramide (CER) synthesis and degradation pathways. De novo synthesis includes the condensation of serine and palmitoyl‐CoA through the action of serine palmitoyltransferase (SPT). The product of this reaction, 3‐ketosphinganine, is reduced to sphinganine (SFA) by 3‐ketosphinganine reductase. SFA can be further converted into sphinganine‐1‐phosphate (SFA1P) by SFA kinase or can be acylated into dihydroceramide in a reaction catalyzed by ceramide synthases (CERS). Subsequently, dihydroceramide desaturase (DES) reduces dihydroceramide (N‐acylsphinganine) to CER. Moreover, CER can be generated through the hydrolysis of membrane and lysosomal sphingomyelin (SM) via alkaline/neutral and acidic sphingomyelinases (SMase), respectively. Additionally, the salvage pathway allows CER formation from sphingosine (SFO) and sphingosine‐1‐phosphate (S1P). These reactions can be reversed by ceramidase and SFO kinase (SphK). Irreversible degradation of S1P occurs at the endoplasmic reticulum via the action of S1P‐lyase [Color figure can be viewed at wileyonlinelibrary.com]
Paper: Dose‐ and time‐dependent alterations in lipid metabolism after pharmacological PGC‐1α activation in L6 myotubes. Elżbieta Supruniuk, et al. J Cell Physiol. 2019 Jul;234(7):11923-11941. PMC6587770, F1
Pathway figure: Ceramide (CER) synthesis and degradation pathways
